Defective ABCG8 causes GBD4 and sitosterolemia

Organism: Homo sapiens
Source: Reactome R-HSA-5679090

Part of: ABC transporter disorders

ATP-binding cassette sub-family G member 8 (ABCG8 aka sterolin-2), is a "half transporter", that forms a complex with another half transporter ABCG5 in the endoplasmic reticulum. This complex translocates to the plasma membrane to mediate the ATP-dependent intestinal absorption and facilitation of biliary secretion of cholesterol and phytosterols (eg sitosterol). Defects in either of these half transporters result in loss of enterocyte discrimination between cholesterol and sitosterol causing sterol accumulation and predisposition for atherosclerosis. Defects in ABCG8 are the cause of gallbladder disease 4 (GBD4; MIM:611465), one of the major digestive diseases. Gallstones are composed of cholesterol (cholelithiasis) and are the common manifestations of GBD in western countries (Buch et al. 2007, Rudkowska & Jones 2008, Jakulj et al. 2010). Defects in ABCG8 also cause sitosterolemia (MIM:210250), characterised by unrestricted intestinal absorption of both cholesterol and plant-derived sterols causing hypercholesterolemia and premature coronary atherosclerosis. Patients with sitosterolemia absorb between 15 and 60% of ingested sitosterol, and they excrete only a fraction into the bile (Berge et al. 2000, Othman et al. 2013, Yu et al. 2014).
References, PMID: 20581104, 24252657, 18522623, 17632509, 11099417, 24267242

Steps:

1. Defective ABCG8 (in ABCG5:ABCG8) does not transport sterols from cytosol to extracellular region
ATP-binding cassette sub-family G member 8 (ABCG8 aka sterolin-2), is a "half transporter", that forms a complex with another half transporter ABCG5 in the endoplasmic reticulum. This complex translocates to the plasma membrane to mediate the ATP-dependent intestinal absorption and facilitation of biliary secretion of cholesterol and phytosterols (eg sitosterol). Defects in either of these half transporters result in loss of enterocyte discrimination between cholesterol and sitosterol causing sterol accumulation and predisposition for atherosclerosis. Defects in ABCG8 are the cause of gallbladder disease 4 (GBD4; MIM:611465) and sitosterolemia (MIM:210250). A mutation causing GBD4 is D19H (Buch et al. 2007). Mutations causing sitosterolemia include W361*, G574R, Y658*, R263Q and P231T (Berge et al. 2000).
Failed reaction: it does not take place, and no products form. Normal inputs: sterols + H2O + ATP
Takes place in: cytosol
Defective catalyst: mutant ABCG8:ABCG5 [plasma membrane], lacking its normal ABC-type sterol transporter activity
Where:
  sterols = any of CHOL, phytosterols
  CHOL = cholesterol
  mutant ABCG8:ABCG5 = complex of ABCG5, ABCG8 mutants
  ABCG8 mutants = any of ABCG8 G574R, ABCG8 P231T, ABCG8 R263Q, ABCG8 W361*, ABCG8 Y658*, ABCG8 D19H
References, PMID: 17632509, 11099417

Genes (2): ABCG5, ABCG8